KLHDC5: innate immunity interactions
Curated in InnateDB. Organism: Homo sapiens.

KLHDC5 interacts with CUL3 (physical association). affinity chromatography technology, PMID 19261606; affinity chromatography technology, PMID 21145461; affinity chromatography technology, PMID 19295130; anti tag coimmunoprecipitation, epithelial cell, embryonic kidney cell line, PMID 21145461; affinity chromatography technology, PMID 25011449